Regulon: EbgR regulon
Species: Serratia proteamaculans 568
Database: RegPrecise 3
Biological process: Galactosides utilization
Effector: Beta-galactosides
Regulator family: LacI
Regulator locus tag: Spro_1972
Regulog: EbgR - Enterobacteriales
Regulator type: Transcription factor
Regulation mode: repressor
Size: 6 genes in 3 operons
Method: comparative genomics reconstruction; positions are relative to the first gene's start codon

Regulated operons:
- ebgA-ebgC-ygjI. Site: GTGAATTTTACTAAATATTTA at -59 (score 6.2). Genes: ebgA (Spro_1973): Evolved beta-D-galactosidase, alpha subunit; ebgC (Spro_1974): Evolved beta-D-galactosidase, beta subunit; ygjI (Spro_1975): predicted beta-galactoside transporter, AAP family.
- ygjJ-ygjK. Site: GTATTTTTTACTAAATATTTT at -160 (score 6.4). Genes: ygjJ (Spro_1971): hypothetical protein; ygjK (Spro_1970): predicted glycosyl hydrolase.
- ebgR. Site: AAAATATTTAGTAAAAAATAC at -223 (score 5.9). Genes: ebgR (Spro_1972): Evolved beta-D-galactosidase transcriptional repressor, LacI family.
